Photorespiration C4

Source: MetaCrop pathway diagram (crop plants)

Processes:
1. D-ribulose 1,5-bisphosphate [plastid, bundle sheath cell] + O2 [plastid, bundle sheath cell] => 2-phospho glycolate [plastid, bundle sheath cell] + 3-phospho- D-glycerate [plastid, bundle sheath cell]
   catalysed by: ribulose-bisphosphate carboxylase (EC 4.1.1.39) [plastid, bundle sheath cell]
2. H2O [plastid, bundle sheath cell] + 2-phospho glycolate [plastid, bundle sheath cell] => glycolate [plastid, bundle sheath cell] + P [plastid, bundle sheath cell]
   catalysed by: phosphoglycolate phosphatase (EC 3.1.3.18) [plastid, bundle sheath cell]
3. glycolate [plastid, bundle sheath cell] + H+ [cytosol, bundle sheath cell] => glycolate [cytosol, bundle sheath cell] + H+ [plastid, bundle sheath cell]
   stimulated by: glycolate/glycerate transporter [membrane, bundle sheath cell]
4. glycolate [cytosol, bundle sheath cell] => glycolate [peroxisome, bundle sheath cell]
5. O2 [peroxisome, bundle sheath cell] + glycolate [peroxisome, bundle sheath cell] => H2O2 [peroxisome, bundle sheath cell] + glyoxylate [peroxisome, bundle sheath cell]
   catalysed by: (S)-2-hydroxy-acid oxidase (EC 1.1.3.15) [peroxisome, bundle sheath cell]
6. L-glutamate [peroxisome, bundle sheath cell] + glyoxylate [peroxisome, bundle sheath cell] => L-glycine [peroxisome, bundle sheath cell] + 2-oxoglutarate [peroxisome, bundle sheath cell]
   catalysed by: glycine transaminase (EC 2.6.1.4) [peroxisome, bundle sheath cell]
7. L-glycine [peroxisome, bundle sheath cell] => L-glycine [cytosol, bundle sheath cell]
8. L-glycine [cytosol, bundle sheath cell] => L-glycine [mitochondrion, bundle sheath cell]
9. NADH [mitochondrion, bundle sheath cell] + H+ [mitochondrion, bundle sheath cell] + lipoylprotein [mitochondrion, bundle sheath cell] <=> dihydrolipoylprotein [mitochondrion, bundle sheath cell] + NAD+ [mitochondrion, bundle sheath cell]
   catalysed by: dihydrolipoyl dehydrogenase (EC 1.8.1.4) [mitochondrion, bundle sheath cell]
10. dihydrolipoylprotein [mitochondrion, bundle sheath cell] + NH3 [mitochondrion, bundle sheath cell] + 5,10-methylenetetrahydrofolate [mitochondrion, bundle sheath cell] <=> tetrahydrofolate [mitochondrion, bundle sheath cell] + S-aminomethyl- dihydrolipoylprotein [mitochondrion, bundle sheath cell]
   catalysed by: aminomethyltransferase (EC 2.1.2.10) [mitochondrion, bundle sheath cell]
11. S-aminomethyl- dihydrolipoylprotein [mitochondrion, bundle sheath cell] + CO2 [mitochondrion, bundle sheath cell] <=> L-glycine [mitochondrion, bundle sheath cell] + lipoylprotein [mitochondrion, bundle sheath cell]
   catalysed by: glycine dehydrogenase (aminomethyl-transferring) (EC 1.4.4.2) [mitochondrion, bundle sheath cell]
12. L-glycine [mitochondrion, bundle sheath cell] + 5,10-methylenetetrahydrofolate [mitochondrion, bundle sheath cell] + H2O [mitochondrion, bundle sheath cell] <=> tetrahydrofolate [mitochondrion, bundle sheath cell] + L-serine [mitochondrion, bundle sheath cell]
   catalysed by: glycine hydroxymethyltransferase (EC 2.1.2.1) [mitochondrion, bundle sheath cell]
13. L-serine [mitochondrion, bundle sheath cell] => L-serine [cytosol, bundle sheath cell]
14. L-serine [cytosol, bundle sheath cell] => L-serine [peroxisome, bundle sheath cell]
15. glyoxylate [peroxisome, bundle sheath cell] + L-serine [peroxisome, bundle sheath cell] => L-glycine [peroxisome, bundle sheath cell] + hydroxypyruvate [peroxisome, bundle sheath cell]
   catalysed by: serine--glyoxylate transaminase (EC 2.6.1.45) [peroxisome, bundle sheath cell]
16. hydroxypyruvate [peroxisome, bundle sheath cell] + NADH [peroxisome, bundle sheath cell] + H+ [peroxisome, bundle sheath cell] => NAD+ [peroxisome, bundle sheath cell] + D-glycerate [peroxisome, bundle sheath cell]
   catalysed by: glycerate dehydrogenase (EC 1.1.1.29) [peroxisome, bundle sheath cell]
17. D-glycerate [peroxisome, bundle sheath cell] => D-glycerate [cytosol, bundle sheath cell]
18. D-glycerate [cytosol, bundle sheath cell] <=> D-glycerate [cytosol, mesophyll cell]
19. H+ [plastid, mesophyll cell] + D-glycerate [cytosol, mesophyll cell] => H+ [cytosol, mesophyll cell] + D-glycerate [plastid, mesophyll cell]
   stimulated by: glycolate/glycerate transporter [membrane, mesophyll cell]
20. ATP [plastid, mesophyll cell] + D-glycerate [plastid, mesophyll cell] => ADP [plastid, mesophyll cell] + 3-phospho- D-glycerate [plastid, mesophyll cell]
   catalysed by: glycerate 3-kinase (EC 2.7.1.31) [plastid, mesophyll cell]
21. H2O2 [peroxisome, bundle sheath cell] + O2 [peroxisome, bundle sheath cell] => H2O [peroxisome, bundle sheath cell]
   catalysed by: catalase (EC 1.11.1.6) [peroxisome, bundle sheath cell]
